OptFlux repository model iCM925: Tryptophan metabolism
Organism: an organism that the file does not name
2 reactions and 2 genes.

reaction | equation | compartment | EC | gene rule | PMID
3HXKYNDCL: 3-Hydroxykynurenamine decarboxy-lyase | h + hLkynr -> 3hxkynam + co2 | cytoplasm | 4.1.1.- | Cbei_4408 | -
AMID3: Amidase | h2o + iad -> ind3ac + nh4 | cytoplasm | 3.5.1.4 | Cbei_2128 | -